# glutamate receptor, ionotropic kainate 2
KEGG ortholog K05202
Symbol: GRIK2

## Pathways
  Neuroactive ligand-receptor interaction (map04080)
  Neuroactive ligand signaling (map04082)
  Glutamatergic synapse (map04724)
  map04900 (map04900)

## Diseases
  Autosomal recessive intellectual developmental disorder (H00768)
  Neurodevelopmental disorder with impaired language and ataxia and with or without seizures (H02894)

## Functional classification
  KEGG Orthology (KO) > Brite Hierarchies > Protein families: signaling and cellular processes > Ion channels
  Ion channels > Ligand-gated channels > Glutamate (ionotropic)

## Genes in model organisms
  Homo sapiens (human): GRIK2
  Mus musculus (house mouse): Grik2
  Rattus norvegicus (rat): Grik2
  Danio rerio (zebrafish): 101885658, grik2

## Cross-references
  GO: 0005234 0015277
  TC: 1.A.10.1.11

## References
  Egebjerg J et al. Cloning of a cDNA for a glutamate receptor subunit activated by kainate but not AMPA. Nature 351:745-8 (1991) PMID:1648177
